Pathway figure: Therapeutic potential of cell cycle targeting in multiple myeloma
Paper: The therapeutic potential of cell cycle targeting in multiple myeloma. Anke Maes, et al. Oncotarget. 2017 Oct 27;8(52):90501-90520. PMC5685770, F2
Candidate Homo sapiens genes, from OCR of the figure and alias matching: CKS1B, CDK6, CDK4, CDC25A, CDH1, APC, CDC20, CDK2, CDK1
Candidate Mus musculus genes, from OCR of the figure and alias matching: Cks1b, Cdk6, Cdk4, Cdc25a, Cdh1, Apc, Cdc20, Cdk2, Cdk1

Caption: Cell cycle progression is highly regulated by the coordinated activation of cyclin–cyclin-dependent kinases (Cdk) dimers. In early G1, cyclin D–Cdk4/6 complexes are formed and phosphorylate the retinoblastoma protein (Rb). Phosphorylation of Rb results in the release of the transcription factor E2F, thus enabling transcription of early E2F response genes. In late G1, Rb is further phosphorylated by cyclin E–Cdk2, allowing further transcription of E2F responsive genes and passage through the G1/S restriction point. In addition, Cks1B facilitates the p27 degradation by forming a bridge between Cdk2-cyclinE–p27 and Skp2. Once the cells are in S phase, cyclin A–Cdk2 complexes are formed. At the end of the interphase, cyclin A–Cdk1 is activated to initiate the mitosis and the progression through the mitosis depends on cyclin B–Cdk1. Importantly, the function of these cyclin-Cdk dimers can be modulated by either activators (Cdc25A and Cdc25C) or inhibitors (INK4 family and Kip/Cip family of Cdk inhibitors). In early mitosis, aurora A kinase (AurA) and polo-like kinase 1 (Plk1) promote the activation of cyclin B–Cdk1 complexes. In addition, both Plk1 and AurA can, directly or indirectly, stimulate the activator Cdc25C. During prometaphase the spindle assembly checkpoint (SAC) pathway is blocking the activation of the anaphase-promoting complex/cyclosome (APC/C). However, once bi-orientation is achieved the APC/C is activated by Cdc20 allowing degradation of cyclin B. The formation of APC/C-Cdc20 is also stimulated by Plk1. In late mitosis, APC/C is activated by Cdh1 and important mitotic proteins are degraded. P: prophase, PM: prometaphase, M: metaphase, A: anaphase and T: telophase.
